Automatic matches of the figure's words to Homo sapiens gene names (unchecked): NELFCD, CSF2, IRF6, SOD1, SOD2, SOD3, GABPA, NFE2L2, NGF, ANGPT1, ANGPT2, ANGPT4, AREG, BDNF, CSF1, EFNA1, EFNA2, EFNA3, EFNA4, EFNA5, EGF, EREG, FGF1, FGF10, FGF16, FGF17, FGF18, FGF19, FGF2, FGF20, FGF21, FGF22, FGF23, FGF3, FGF4, FGF5, FGF6, FGF7, FGF8, FGF9, FLT3LG, HGF, IGF1, IGF2, INS, KITLG, NTF3, NTF4, PDGFA, PDGFB, PDGFC, PDGFD, PGF, TGFA, VEGFA, VEGFB, VEGFC, VEGFD, PTEN, PIK3CA, PIK3CB, PIK3CD, PIK3CG, PIK3R3, PIK3R4, PIK3R5, PIK3R6, PIK3R1, PIK3R2, AKT1, AKT2, AKT3, MTOR, RPTOR

Caption: Mechanisms of MSC‐Exos in the treatment of age‐related diseases. A Immunomodulatory and anti‐inflammatory, MSC‐Exos mediate immunomodulatory and anti‐inflammatory effects by regulating the polarisation of T cells and macrophages, promoting an anti‐inflammatory state while inhibiting pro‐inflammatory responses; B Suppression of oxidative stress, MSC‐Exos mitigate oxidative stress by activating cellular antioxidant defence mechanisms, including NRF2/ARE signalling pathway. Through the upregulation of antioxidant enzymes (e.g., SOD, GPx), MSC‐Exos facilitate the reduction of ROS and prevent autophagy oxidative DNA damage, thereby inhibiting pathways associated with tumour progression and cellular senescence; C Promotion of cell migration and proliferation, MSC‐Exos activate the PI3K/AKt/mTOR signalling pathways by PTEN to promotion protein synthesis, cell growth, and cell proliferation;D Remodelling of the aging microenvironment, MSC‐Exos regulate the aging microenvironment by modulating the expression of inflammatory and anti‐inflammatory factors within the SASP. Through the suppression of pro‐inflammatory cytokines and growth factors, MSC‐Exos alleviate age‐related inflammation and mitigate cellular aging processes that are exacerbated under stress conditions
Paper: Mesenchymal Stem Cell‐Derived Exosomes: A Promising Therapeutic Strategy for Age‐Related Diseases. Bohua Wei, et al. Cell Prolif. 2025 May;58(5). PMC12099225, F4
Pathway figure: MSC‐Exos in the treatment of age‐related diseases
